2-heptyl-3-hydroxy-4(1H)-quinolone biosynthesis (MetaCyc pathway; reactions matched in BKMS-react)

- medium-chain acyl-CoA ligase (EC 6.2.1.2) [Homo sapiens ACSM2A, ACSM2B, ACSF2, ACSL3, ACSL6, ACSM1, ACSM3, ACSM4, ACSM5, ACSM6; Mus musculus Acsf2, Acsl3, Acsl6, Acsm1, Acsm2, Acsm3, Acsm4, Acsm5; Arabidopsis thaliana AAE11, AAE7]; benzoate-CoA ligase (EC 6.2.1.25) [Homo sapiens ACSM2A, ACSM2B, ACSM1; Mus musculus Acsm1, Acsm2; Arabidopsis thaliana AAE20]; anthranilate-CoA ligase (EC 6.2.1.32): ATP + anthranilate + CoA = AMP + diphosphate + anthraniloyl-CoA
   note: natural substrates
   ids: KEGG R00982; MetaCyc AMINOBENZCOALIG-RXN; BRENDA BR48384
- 2-heptyl-3-hydroxy-4(1H)-quinolone synthase (EC 1.14.13.182): 2-heptyl-4(1H)-quinolone + NADH + H+ + O2 = 2-heptyl-3-hydroxy-4(1H)-quinolone + NAD+ + H2O
   note: natural substrates
   ids: MetaCyc RXN-11849; BRENDA BR50587
- no enzyme assigned: [PqsD protein]-S-anthraniloyl-L-cysteine + malonyl-CoA + H+ = (2-aminobenzoyl)acetyl-CoA + CO2 + [PqsD protein]-L-cysteine
   note: natural substrates, protein
   ids: MetaCyc RXN-17702
- no enzyme assigned: octanoyl-CoA + [PqsC protein]-L-cysteine = [PqsC protein]-S-octanoyl-L-cysteine + coenzyme A
   note: natural substrates, protein
   ids: MetaCyc RXN-17708
- no enzyme assigned: anthraniloyl-CoA + [PqsD protein]-L-cysteine = [PqsD protein]-S-anthraniloyl-L-cysteine + coenzyme A
   note: natural substrates, protein
   ids: MetaCyc RXN-17709
- 2-aminobenzoylacetyl-CoA thioesterase (EC 3.1.2.32): (2-aminobenzoyl)acetyl-CoA + H2O = (2-aminobenzoyl)acetate + CoA
   note: natural substrates
   ids: MetaCyc RXN-17703; BRENDA BR51771
- no enzyme assigned: (2-aminobenzoyl)acetate + [PqsC protein]-S-octanoyl-L-cysteine + H+ = 1-(2-aminophenyl)decane-1,3-dione + [PqsC protein]-L-cysteine + CO2
   note: This is a multi-step reaction that has not been completely characterized |CITS: [20738404]|.; natural substrates, protein
   ids: MetaCyc RXN-17707
- no enzyme assigned; 2-heptyl-4(1H)-quinolone synthase (EC 2.3.1.230): 1-(2-aminophenyl)decane-1,3-dione = 2-heptyl-4-quinolone + H2O
   note: natural substrates, multi-step reaction
   ids: MetaCyc RXN-17705; BRENDA BR51959
Gene names in square brackets are Swiss-Prot proteins with that EC number.